3-dehydro-scyllo-inosose (cpd37664) in ModelSEED biochemistry

formula C6H7O6, charge -1; SMILES O=C1[C-](O)C(=O)[C@H](O)[C@@H](O)[C@@H]1O; InChIKey KWAOGGHHPYHYNN-FFEAPLRNSA-N

Synonyms: (2s,4R,5s,6S)-2,4,5,6-tetrahydroxycyclohexane-1,3-dione

ChEBI 137015

Consumed in:
- NADH + 2 H+ + 3-dehydro-scyllo-inosose => NAD + 2-Inosose (rxn53465)
- H2O + 3-dehydro-scyllo-inosose => 5-dehydro-L-gluconate (rxn53466)